MNXR199734: reaction in the MetaNetX namespace

Reaction: 2-oxoglutarate + (S)-3-hydroxy-3-methylglutaryl-[ACPI domain within CurA polyketide synthase] + H(+) + O2 + chloride = CO2 + (S)-4-chloro-3-hydroxy-3-methylglutaryl-[ACPI domain within CurA polyketide synthase] + succinate + H2O
Mass and charge balanced.
EC numbers: 1.14.11

The same reaction in each source database:
- MetaCyc RXN-23041: (S)-3-hydroxy-3-methylglutaryl-[ACPI domain within CurA polyketide synthase] + dioxygen + chloride + 2-oxoglutarate + H+ => (S)-4-chloro-3-hydroxy-3-methylglutaryl-[ACPI domain within CurA polyketide synthase] + H2O + succinate + CO2
